Putative sensor-like histidine kinase yedV (yedV, b1968, UniProt P76339)

Organism: Escherichia coli K-12 MG1655
EC: 2.7.13.3
Location: Cell inner membrane; Multi-pass membrane protein
General function: Signal transduction mechanisms
Specific function: Probable member of a two-component regulatory system yedW/yedV. May activate yedW by phosphorylation

Metabolites:
Adenosine triphosphate; ADP

Gene Ontology:
Component: cell part; integral to membrane; intrinsic to membrane; membrane; membrane part
Function: adenyl nucleotide binding; adenyl ribonucleotide binding; ATP binding; binding; catalytic activity; kinase activity; molecular transducer activity; nucleoside binding; protein histidine kinase activity; protein kinase activity; purine nucleoside binding; signal transducer activity; transferase activity; transferase activity, transferring phosphorus-containing groups; two-component sensor activity
Process: biological regulation; cellular metabolic process; metabolic process; multicellular organismal process; neurological system process; peptidyl-histidine phosphorylation; phosphate metabolic process; phosphorus metabolic process; phosphorylation; protein amino acid phosphorylation; regulation of biological process; regulation of cellular process; sensory perception; signal transduction; signal transmission; signaling process; system process; two-component signal transduction system (phosphorelay)

References:
PMID 9278503, PMID 15919996, PMID 16738553, PMID 9097040